Organism: Methylorubrum extorquens (strain CM4 / NCIMB 13688) (Methylobacterium extorquens)

Sub-pathway: L-isoleucine from 2-oxobutanoate
Step 2 of 4: Ketol-acid reductoisomerase (NADP(+)), gene ilvC (Mchl_0329), UniProt B7KYZ3, EC 1.1.1.86
  (2R)-2,3-dihydroxy-3-methylbutanoate + NADP(+) = (2S)-2-acetolactate + NADPH + H(+) [RHEA:22068]
  (2R,3R)-2,3-dihydroxy-3-methylpentanoate + NADP(+) = (S)-2-ethyl-2-hydroxy-3-oxobutanoate + NADPH + H(+) [RHEA:13493]
  Cofactors: Mg(2+)
  Function: Involved in the biosynthesis of branched-chain amino acids (BCAA). Catalyzes an alkyl-migration followed by a ketol-acid reduction of (S)-2-acetolactate (S2AL) to yield (R)-2,3-dihydroxy-isovalerate. In the isomerase reaction, S2AL is rearranged via a Mg-dependent methyl migration to produce 3-hydroxy-3-methyl-2-ketobutyrate (HMKB). In the reductase reaction, this 2-ketoacid undergoes a metal-dependent reduction by NADPH to yield (R)-2,3-dihydroxy-isovalerate.
  Evidence for the pathway: by sequence model

Pathway: L-isoleucine biosynthesis (amino-acid biosynthesis) in Methylorubrum extorquens (strain CM4 / NCIMB 13688) (Methylobacterium extorquens).
